EC 3.1.1.72: acetylxylan esterase (BRENDA) (part 5 of 6)
Reaction: acetylxylan + 3 H2O = 3 acetic acid + xylan

Koutaniemi, S.; van Gool, M.P.; Juvonen, M.; Jokela, J.; Hinz, S.W.; Schols, H.A.; Tenkanen, M. Distinct roles of carbohydrate esterase family CE16 acetyl esterases and polymer-acting acetyl xylan esterases in xylan deacetylation (2013), J. Biotechnol., 168, 684-692.
Organisms: Aspergillus niger, Thermothelomyces thermophilus, Trichoderma reesei
Substrates and products: hardwood acetyl glucuronoxylan -> ? (mode of action, substrate specifiicity, and role of the family CE1 enzyme during deacetylation of soluble natural substrates, i.e. neutral and acidic O-acetylated xylooligosaccharides) [Thermothelomyces thermophilus]; hardwood acetyl glucuronoxylan -> ? (the enzyme can act on di-O-acetylated Xylp residues, but may have different activities towards the O-2- and O-3-linked acetyl groups, since the content of monoacetylated Xylp units is high after enzyme action. Mode of action, substrate specifiicity, and role of the family CE5 enzyme during deacetylation of soluble natural substrates, i.e. neutral and acidic O-acetylated xylooligosac-charides, overview) [Trichoderma reesei]; hardwood acetyl glucuronoxylan -> ? (the enzyme from Aspergillus niger is highly active compared to other acetylxylan esterases independently of the degree of polymerisation of the substrate. Mode of action, substrate specificity, and role of the family CE1 enzyme during deacetylation of soluble natural substrates, i.e. neutral and acidic O-acetylated xylooligosaccharides) [Aspergillus niger]; combined action of acetyl esterases and acetylxylan esterases enhances deacetylation activity [Aspergillus niger, Thermothelomyces thermophilus]; the enzyme acts independently of the degree of polymerisation of the substrate. Combined action of acetyl esterases and acetylxylan esterases enhances deacetylation activity [Trichoderma reesei]
Activators (+): acetyl esterases activate the enzyme [Trichoderma reesei]; the enzyme is not activated by acetyl esterases [Aspergillus niger]
Function: evolution (the enzyme belongs to the carbohydrate esterase family CE1) [Aspergillus niger, Thermothelomyces thermophilus]; evolution (the enzyme belongs to the carbohydrate esterase family CE5) [Trichoderma reesei]; physiological function (acetylxylan esterases enhance the hydrolysis of O-acetylated xylan by removing the acetyl substituents that restrict the action of endo-1,4-beta-xylanases and beta-xylosidases) [Aspergillus niger, Trichoderma reesei, Thermothelomyces thermophilus]
pH optimum: 5.5 (assay at) [Aspergillus niger, Trichoderma reesei, Thermothelomyces thermophilus]
Temperature optimum: 40 °C (assay at) [Aspergillus niger, Trichoderma reesei, Thermothelomyces thermophilus]
Names used: acetyl xylan esterase [Aspergillus niger, Trichoderma reesei, Thermothelomyces thermophilus]; AXE [Aspergillus niger, Trichoderma reesei]; Axe3 [Thermothelomyces thermophilus]

Tian, B.; Chen, Y.; Ding, S. A combined approach for improving alkaline acetyl xylan esterase production in Pichia pastoris, and effects of glycosylation on enzyme secretion, activity and stability (2012), Protein Expr. Purif., 85, 44-50.
Organisms: Volvariella volvacea
Protein: gene axe1
Substrates and products: 4-methylumbelliferyl acetate + H2O -> 4-methylumbelliferol + acetate
Activators (+): papain (enzyme activity is increased by 17-29% by 0.001 mg/0.05 ml papain)
Inhibitors (-): Pepsin (25-36% inhibition by 0.001 mg/0.05 ml pepsin); Trypsin (8-17% inhibition by 0.001 mg/0.05 ml trypsin)
Specific activity: 23373 U/l/mol and 22692 U/l/mol are obtained for the wild-type and endo-H-treated enzyme forms, and 23306 U/l/mol, 23026 U/l/mol, and 22605 U/l/mol are recorded for the enzyme obtained from yeast cultures supplemented with 0.002, 0.0055 and 0.010 mg/ml tunicamycin, respectively
Post-translational modification: glycoprotein (the enzyme has two potential N-linked glycosylation sites. N-linked glycosylation plays an essential role in enzyme secretion but has only a slight effect on the catalytic activity and stability of the recombinant enzyme. Deglycosylation of purified recombinant wild-type enzyme using endoglycosidase H at pH 5.5, 28°C, for 12 h)
pH optimum: 8 (assay at)
Temperature optimum: 50 °C (assay at)
pH stability: 9 (endo-H-treated enzyme and enzyme from tunicamycin-supplemented yeast cultures are marginally less stable on prolonged exposure to 50°C, pH values below 9.0, and urea concentrations above 2.0 M compared with the wild-type enzyme)
Thermal stability: 50 °C (endo-H-treated enzyme and enzyme from tunicamycin-supplemented yeast cultures are marginally less stable on prolonged exposure to 50°C, pH values below 9.0, and urea concentrations above 2.0 M compared with the wild-type enzyme)
Stability: endo-H-treated enzyme and enzyme from tunicamycin-supplemented yeast cultures are marginally less stable on prolonged exposure to 50°C, pH values below 9.0, and urea concentrations above 2.0 M compared with the wild-type enzyme
Cloning: gene axe1, recombinant expression of His-tagged enzyme in Pichia pastoris strain KM71H using a codon-optimized axe1 synthesized by the primer extension PCR procedure, method optimization by response surface methodology, e.g. BMMY medium with 2.8% methanol, 0.63% casamino acids, and pH 8.0, overview. The enzyme is secreted
Purification: untreated recombinant enzyme and recombinant enzyme from tunicamycin-supplemented cultures are purified by nickel affinity chromatography
Names used: alkaline acetyl xylan esterase; Axe1

Till, M.; Goldstone, D.C.; Attwood, G.T.; Moon, C.D.; Kelly, W.J.; Arcus, V.L. Structure and function of an acetyl xylan esterase (Est2A) from the rumen bacterium Butyrivibrio proteoclasticus (2013), Proteins, 81, 911-917.
Organisms: Butyrivibrio proteoclasticus, Butyrivibrio proteoclasticus B316
Protein: est2A (E0RVY7) [Butyrivibrio proteoclasticus, Butyrivibrio proteoclasticus B316]
Substrates and products: 4-nitrophenyl acetate + H2O -> 4-nitrophenol + acetate [Butyrivibrio proteoclasticus, Butyrivibrio proteoclasticus B316]; 4-nitrophenyl butyrate + H2O -> 4-nitrophenol + butyrate [Butyrivibrio proteoclasticus, Butyrivibrio proteoclasticus B316]
Function: evolution (the enzyme belongs to the carbohydrate esterase family 2, CE2, and has a domain structure typical of CE2 family structures, a C-terminal SGNH domain and an N-terminal jelly-roll domain) [Butyrivibrio proteoclasticus]; the active site of the enzyme is located at the base of a groove lined by two tryptophan residues, Trp158 and Trp195 are arranged in a parallel fashion on either side above the active site [Butyrivibrio proteoclasticus]
Variants: H351A (site-directed mutagenesis, inactive mutant) [Butyrivibrio proteoclasticus]; S142A (site-directed mutagenesis) [Butyrivibrio proteoclasticus]
Subunits: the enzyme contains a C-terminal SGNH domain and an N-terminal jelly-roll domain typical of CE2 family structures, three-dimensional structure analysis, overview [Butyrivibrio proteoclasticus]
pH optimum: 7.2 (assay at) [Butyrivibrio proteoclasticus]
Temperature optimum: 37 °C (assay at) [Butyrivibrio proteoclasticus]
Crystal structure: purified recombinnat wild-type enzyme and mutant H351A, X-ray diffraction structure determination and analysis at 2.1 A and 2.0 A resolution, respectively, single wavelength anomalous diffraction and molecular replacement methods, three-dimensional structure determintaion [Butyrivibrio proteoclasticus]
Cloning: expression of wild-type and mutant enzymes in Escherichia coli strain BL21(DE3) [Butyrivibrio proteoclasticus]
Purification: recombinant wild-type and mutant enzymes from Escherichia coli strain BL21(DE3) by metal chelating nickel affinity chromatography [Butyrivibrio proteoclasticus]
Names used: acetyl xylan esterase [Butyrivibrio proteoclasticus]; Est2A [Butyrivibrio proteoclasticus]

Juturu, V.; Aust, C.; Wu, J.C. Heterologous expression and biochemical characterization of acetyl xylan esterase from Coprinopsis cinerea (2013), World J. Microbiol. Biotechnol., 29, 597-605.
Organisms: Coprinopsis cinerea, Coprinopsis cinerea Okayama 7
Protein: Q09IZ4 [Coprinopsis cinerea, Coprinopsis cinerea Okayama 7]
Natural substrates and products: acetylated xylan + H2O -> partially deacetylated xylan + acetate [Coprinopsis cinerea, Coprinopsis cinerea Okayama 7]
Substrates and products: 4-nitrophenyl acetate + H2O -> 4-nitrophenol + acetate [Coprinopsis cinerea, Coprinopsis cinerea Okayama 7]; 4-nitrophenyl butyrate + H2O -> 4-nitrophenol + butyrate [Coprinopsis cinerea, Coprinopsis cinerea Okayama 7]
KM: 0.11 mM for 4-nitrophenyl butyrate (pH 8.0, 40°C, recombinant enzyme) [Coprinopsis cinerea]; 4.3 mM for 4-nitrophenyl acetate (pH 8.0, 40°C, recombinant enzyme) [Coprinopsis cinerea]
Post-translational modification: glycoprotein (the enzyme has two potential N-glycosylation site, presence of N-glycosylation on the recombinant enzyme with predominant N-glycans HexNAc2Hex9-16, deglycosylation by PNGase F) [Coprinopsis cinerea]
Variants: presence of two additional amino acid residues at the enzyme's native N-terminus help stabilize the enzyme against the protease cleavages without affecting the enzyme activity [Coprinopsis cinerea]
Subunits: x * 65500, recombinant enzyme, SDS-PAGE, x * 39966, sequence calculation, x * 35000, recombinant His-tagged and deglycosylated enzyme, SDS-PAGE, x * 40500, about, unglycosylated His-tagged enzyme, sequence calculation [Coprinopsis cinerea]
Molecular weight: 35000 Da (x * 65500, recombinant enzyme, SDS-PAGE, x * 39966, sequence calculation, x * 35000, recombinant His-tagged and deglycosylated enzyme, SDS-PAGE, x * 40500, about, unglycosylated His-tagged enzyme, sequence calculation) [Coprinopsis cinerea]; 39966 Da (x * 65500, recombinant enzyme, SDS-PAGE, x * 39966, sequence calculation, x * 35000, recombinant His-tagged and deglycosylated enzyme, SDS-PAGE, x * 40500, about, unglycosylated His-tagged enzyme, sequence calculation) [Coprinopsis cinerea]; 40500 Da (x * 65500, recombinant enzyme, SDS-PAGE, x * 39966, sequence calculation, x * 35000, recombinant His-tagged and deglycosylated enzyme, SDS-PAGE, x * 40500, about, unglycosylated His-tagged enzyme, sequence calculation) [Coprinopsis cinerea]; 65500 Da (x * 65500, recombinant enzyme, SDS-PAGE, x * 39966, sequence calculation, x * 35000, recombinant His-tagged and deglycosylated enzyme, SDS-PAGE, x * 40500, about, unglycosylated His-tagged enzyme, sequence calculation) [Coprinopsis cinerea]
pH optimum: 8 (recombinant enzyme) [Coprinopsis cinerea]
pH range: 5.5-9 (activity range, profile overview) [Coprinopsis cinerea]
Temperature optimum: 40 °C (recombinant enzyme, sharp drop in activity above the optimum at 40°C) [Coprinopsis cinerea]
Temperature range: 10-45 °C (activity range, profile overview) [Coprinopsis cinerea]
Stability: presence of two additional amino acid residues at the enzyme's native N-terminus help stabilize the enzyme against the protease cleavages without affecting the enzyme activity [Coprinopsis cinerea]
Cloning: gene axe, functional expression of the enzyme with a C-terminal His-tag under the alcohol oxidase 1 promoter in Pichia pastoris strain KM71, the recombinant enzyme is secreted, subcloning in Escherichia coli strain TOP10 [Coprinopsis cinerea]
Purification: recombinant C-terminal His-tagged enzyme from Pichia pastoris strain KM71 by nickel affinity chromatography [Coprinopsis cinerea]
Names used: acetyl xylan esterase [Coprinopsis cinerea]; AXE [Coprinopsis cinerea]

Waters, D.M.; Murray, P.G.; Miki, Y.; Martinez, A.T.; Tuohy, M.G.; Faulds, C.B. Cloning, overexpression in Escherichia coli, and characterization of a thermostable fungal acetylxylan esterase from Talaromyces emersonii (2012), Appl. Environ. Microbiol., 78, 3759-3762 .
Organisms: Rasamsonia emersonii
Protein: E9M3D1
Substrates and products: 2-naphthyl acetate + H2O -> 2-naphthol + acetate; 4-nitrophenyl acetate + H2O -> 4-nitrophenol + acetate
KM: 7 mM for 2-naphthyl acetate (pH not specified in the publication, temperature not specified in the publication); 11 mM for 4-nitrophenyl acetate (pH not specified in the publication, temperature not specified in the publication)
Specific activity: 1.4 µmol/min/mg (substrate 4-nitrophenyl acetate, pH not specified in the publication, temperature not specified in the publication); 28 µmol/min/mg (substrate 2-naphthyl acetate, pH not specified in the publication, temperature not specified in the publication)
Subunits: x * 32000, SDS-PAGE, x * 34400, calculated
pI: 3.9 (isoelectric focusing); 4.7 (calculated)
Cloning: expression in Escherichia coli
Names used: AXE; Axe1

Huy, N.D.; Thayumanavan, P.; Kwon, T.H.; Park, S.M. Characterization of a recombinant bifunctional xylosidase/arabinofuranosidase from Phanerochaete chrysosporium (2013), J. Biosci. Bioeng., 116, 152-159 .
Organisms: Phanerodontia chrysosporium
Protein: H2ESB9
Substrates and products: 4-nitrophenyl acetate + H2O -> 4-nitrophenol + acetate; enzyme also exhibits a xylanase activity at an optimum pH and temperature of 5.0 and 80°C, respectively
Activators (+): Ca2+ (109% of initial activity); Mg2+ (112% of initial activity)
Inhibitors (-): Co2+ (5 mM, less than 50% residual activity); Cu2+ (5 mM, less than 50% residual activity); Fe2+ (5 mM, 1.6% residual activity); Mn2+ (5 mM, less than 50% residual activity); Ni2+ (5 mM, less than 50% residual activity); SDS (0.5%, 61% residual activity); Triton X-100 (1 mM, 78% residual activity)
KM: 0.092 mM for 4-nitrophenyl acetate (pH 7.0, 30°C)
Specific activity: 39.86 µmol/min/mg (pH 7.0, 30°C)
Function: physiological function (the synergistic action of Axe2 with endo-xylanase XynC on birchwood xylan, beechwood xylan and wheat arabinoxylan enhances the total reducing soluble sugar)
Post-translational modification: glycoprotein (treatment with peptide-N-glycosidase and endoglycosidase H reduces the molecular mass to 55 kDa)
Subunits: x * 63000, SDS-PAGE, recombinant hyperglycosylated protein, x * 37000, calculated
pH optimum: 7
pH range: 6.5-7.5
Temperature optimum: 30-35 °C
Cloning: expression in Pichia pastoris
Names used: Axe2

Komiya, D.; Hori, A.; Ishida, T.; Igarashi, K.; Samejima, M.; Koseki, T.; Fushinobu, S. Crystal structure and substrate specificity modification of acetyl xylan esterase from Aspergillus luchuensis (2017), Appl. Environ. Microbiol., 83, e01251 .
Organisms: Aspergillus luchuensis
Protein: axeA (Q92194)
Substrates and products: 1-naphthyl acetate + H2O -> 1-naphthol + acetate; 1-naphthyl butanoate + H2O -> 1-naphthol + butanoate (no substrate for wild-type); 1-naphthyl octanoate + H2O -> 1-naphthol + octanoate (no substrate for wild-type); 1-naphthyl propionate + H2O -> 1-naphthol + propionate
Specific activity: 0.02 µmol/min/mg (mutant Y39P/W160S, substrate 1-naphthyl octanoate, pH 7.0, 37°C); 0.03 µmol/min/mg (mutant Y39G, substrate 1-naphthyl octanoate, pH 7.0, 37°C); 0.04 µmol/min/mg (mutant Y39P/W160S, substrate 1-naphthyl butanoate, pH 7.0, 37°C); 0.05 µmol/min/mg (mutant W160S, substrate 1-naphthyl octanoate, pH 7.0, 37°C); 0.07 µmol/min/mg (mutant W160A, substrate 1-naphthyl octanoate, pH 7.0, 37°C); 0.31 µmol/min/mg (mutant W160P, substrate 1-naphthyl butanoate, pH 7.0, 37°C); 0.49 µmol/min/mg (mutant Y39P/W160S, substrate 1-naphthyl acetate, pH 7.0, 37°C); 0.59 µmol/min/mg (mutant Y39G/W160P, substrate 1-naphthyl butanoate, pH 7.0, 37°C); 0.59 µmol/min/mg (mutant Y39P/W160S, substrate 1-naphthyl propionate, pH 7.0, 37°C); 0.84 µmol/min/mg (mutant W160A, substrate 1-naphthyl butanoate, pH 7.0, 37°C); 0.85 µmol/min/mg (mutant W160S, substrate 1-naphthyl butanoate, pH 7.0, 37°C); 0.87 µmol/min/mg (mutant Y39G, substrate 1-naphthyl propionate, pH 7.0, 37°C); 0.88 µmol/min/mg (mutant Y39G/W160P, substrate 1-naphthyl propionate, pH 7.0, 37°C); 1 µmol/min/mg (mutant W160S, substrate 1-naphthyl acetate, pH 7.0, 37°C); 1.1 µmol/min/mg (mutant W160A, substrate 1-naphthyl acetate, pH 7.0, 37°C); 1.1 µmol/min/mg (mutant W160P, substrate 1-naphthyl acetate, pH 7.0, 37°C); 1.5 µmol/min/mg (mutant W160S, substrate 1-naphthyl propionate, pH 7.0, 37°C); 1.5 µmol/min/mg (mutant Y39P, substrate 1-naphthyl propionate, pH 7.0, 37°C); 1.6 µmol/min/mg (mutant W160A, substrate 1-naphthyl propionate, pH 7.0, 37°C); 1.6 µmol/min/mg (mutant Y39A, substrate 1-naphthyl propionate, pH 7.0, 37°C); 1.7 µmol/min/mg (mutant W160P, substrate 1-naphthyl propionate, pH 7.0, 37°C); 1.8 µmol/min/mg (mutant Y39G/W160P, substrate 1-naphthyl acetate, pH 7.0, 37°C); 2.7 µmol/min/mg (mutant Y39G, substrate 1-naphthyl acetate, pH 7.0, 37°C); 5.1 µmol/min/mg (mutant Y39A, substrate 1-naphthyl acetate, pH 7.0, 37°C); 5.1 µmol/min/mg (mutant Y39P, substrate 1-naphthyl acetate, pH 7.0, 37°C); 9.3 µmol/min/mg (wild-type, substrate 1-naphthyl propionate, pH 7.0, 37°C); 21.9 µmol/min/mg (wild-type, substrate 1-naphthyl acetate, pH 7.0, 37°C)
Variants: W160P (significant decrease in the activity for the acetyl substrate,increase in activity for longer chain substrates); W160S (significant decrease in the activity for the acetyl substrate,increase in activity for longer chain substrates); Y39A (significant decrease in the activity for the acetyl substrate,increase in activity for longer chain substrates); Y39G (significant decrease in the activity for the acetyl substrate,increase in activity for longer chain substrates); Y39G/W160P (significant decrease in the activity for the acetyl substrate,increase in activity for longer chain substrates); Y39P (significant decrease in the activity for the acetyl substrate,increase in activity for longer chain substrates); Y39P/W160S (significant decrease in the activity for the acetyl substrate,increase in activity for longer chain substrates)
Crystal structure: catalytic machinery includes a catalytic triad (Ser119, His259, and Asp202) and an oxyanion hole (Cys40 and Ser120). Near the catalytic triad, aromatic residues Tyr39 and Trp160 form small pockets at both sides
Names used: AxeA

Kwon, M.; Song, J.; Park, H.; Park, H.; Chang, J. Characterization of heterologously expressed acetyl xylan esterase1 isolated from the anaerobic rumen fungus Neocallimastix frontalis PMA02 (2016), Asian-Australas. J. Anim. Sci., 29, 1576-1584 .
Organisms: Neocallimastix frontalis, Neocallimastix frontalis PMA02
Substrates and products: 4-nitrophenyl acetate + H2O -> 4-nitrophenol + acetate [Neocallimastix frontalis, Neocallimastix frontalis PMA02]; acetylated birchwood xylan + H2O -> deacetylated birchwood xylan + acetate [Neocallimastix frontalis, Neocallimastix frontalis PMA02]
Specific activity: 100.1 µmol/min/mg (substrate 4-nitrophenyl acetyte, pH 8.0, 430°C) [Neocallimastix frontalis]
Subunits: x * 36500, calculated from sequence [Neocallimastix frontalis]
pH optimum: 8 [Neocallimastix frontalis]
Temperature optimum: 40 °C [Neocallimastix frontalis]
Cloning: expression in Escherichia coli [Neocallimastix frontalis]
Application: degradation (synergistic effect of AXE1 with xylanase on hemicellulose degradation. The amount of xylose released from acetylated birchwood xylan is increased by 1.4 fold when AXE1 is mixed with xylanase in a reaction cocktail) [Neocallimastix frontalis]
Names used: Axe1 [Neocallimastix frontalis]

Mai-Gisondi, G.; Maaheimo, H.; Chong, S.; Hinz, S.; Tenkanen, M.; Master, E. Functional comparison of versatile carbohydrate esterases from families CE1, CE6 and CE16 on acetyl-4-O-methylglucuronoxylan and acetyl-galactoglucomannan (2017), Biochim. Biophys. Acta, 1861, 2398-2405 .
Organisms: Aspergillus nidulans
Substrates and products: 4-methylumbelliferyl acetate + H2O -> 4-methylumbelliferone + acetate; 4-nitrophenyl acetate + H2O -> 4-nitrophenol + acetate; cellobiose octaacetate + H2O -> ? + acetate; cellulose acetate + H2O -> ? + acetate; corncob xylan + H2O -> ?
KM: 0.04 mM for 4-nitrophenyl acetate (fusion protein with CBM3, pH 7.5, 50°C); 0.05 mM for 4-nitrophenyl acetate (wild-type, pH 7.5, 50°C); 0.13 mM for 4-methylumbelliferyl acetate (wild-type, pH 7.5, 50°C); 0.24 mM for 4-methylumbelliferyl acetate (fusion protein with CBM3, pH 7.5, 50°C)
kcat: 51 s-1 for 4-nitrophenyl acetate (fusion protein with CBM3, pH 7.5, 50°C); 59 s-1 for 4-nitrophenyl acetate (wild-type, pH 7.5, 50°C); 96 s-1 for 4-methylumbelliferyl acetate (wild-type, pH 7.5, 50°C); 163 s-1 for 4-methylumbelliferyl acetate (fusion protein with CBM3, pH 7.5, 50°C)
kcat/KM: 696 mM-1 s-1 for 4-methylumbelliferyl acetate (fusion protein with CBM3, pH 7.5, 50°C); 726 mM-1 s-1 for 4-methylumbelliferyl acetate (wild-type, pH 7.5, 50°C); 1310 mM-1 s-1 for 4-nitrophenyl acetate (wild-type, pH 7.5, 50°C); 1370 mM-1 s-1 for 4-nitrophenyl acetate (fusion protein with CBM3, pH 7.5, 50°C)
Variants: fusion of family 3 carbohydrate binding module CBM3 from Clostridium thermocellum to the carboxyl terminus of the acetyl xylan esterase. CBM3 fusion has negligible impact on the thermostability or regioselectivity of AXE, activities towards acetylated corncob xylan, 4-methylumbelliferyl acetate, 4-nitrophenyl acetate, and cellobiose octaacetate are also unchanged. The activity of the fusion protein on cellulose acetate is 4fold increased compared with wild-type
Thermal stability: 50 °C (half-life more than 48 h); 60 °C (half-life 38.6 min)
Cloning: expression in Pichia pastoris

Razeq, F.; Jurak, E.; Stogios, P.; Yan, R.; Tenkanen, M.; Kabel, M.; Wang, W.; Master, E. A novel acetyl xylan esterase enabling complete deacetylation of substituted xylans (2018), Biotechnol. Biofuels, 11, 74 .
Organisms: Flavobacterium johnsoniae
Substrates and products: 4-methylumbelliferyl acetate + H2O -> 4-methylumbelliferol + acetate; 4-nitrophenyl acetate + H2O -> 4-nitrophenol + acetate; 4-nitrophenyl butanoate + H2O -> 4-nitrophenol + butanoate; 4-O-methyl-glucuronoxylan + H2O -> ? + acetate (main hemicellulose in deciduous trees, and contains beta-(1,4)-linked xylopyranosyl backbone units that can be acetylated and/or substituted by alpha-(1,2)-linked 4-O-methylglucopyranosyluronic acid); feruloylated (3-O-Ara)2-O-acetyl-Xyl in xylooligomer + H2O -> feruloylated (3-O-Ara)-Xyl in xylooligomer + acetate; no activity on alkyl esters longer than butanoate
KM: 0.8 mM for 4-methylumbelliferyl acetate (pH 7.0, 30°C); 0.9 mM for 4-nitrophenyl acetate (pH 7.0, 30°C)
kcat: 95.1 s-1 for 4-methylumbelliferyl acetate (pH 7.0, 30°C); 120.8 s-1 for 4-nitrophenyl acetate (pH 7.0, 30°C)
kcat/KM: 114.7 mM-1 s-1 for 4-methylumbelliferyl acetate (pH 7.0, 30°C); 127.9 mM-1 s-1 for 4-nitrophenyl acetate (pH 7.0, 30°C)
Subunits: x * 45200, calculated from sequence, x * 45000, SDS-PAGE
pH stability: 4.5-9.5 (16 h, more than 80% residual activity)
Thermal stability: 20-40 °C (16 h, 10% residual activity); 50 °C (10 min, 50% residual activity)
Application: degradation (presence of the enzyme increases the activity of alpha-glucuronidases from families GH67 and GH115 on xylan by five and nine times, respectively)
Names used: DFP58_4623

Neumueller, K.; De Souza, A.; Van Rijn, J.; Streekstra, H.; Gruppen, H.; Schols, H. Positional preferences of acetyl esterases from different CE families towards acetylated 4-O-methyl glucuronic acid-substituted xylo-oligosaccharides (2015), Biotechnol. Biofuels, 8, 7-7 .
Organisms: Acetivibrio thermocellus, Aspergillus niger, Orpinomyces sp. PC-2, Rasamsonia emersonii, Trichoderma reesei
Protein: AxeA (O59869) [Orpinomyces sp. PC-2]; E9M3D1 [Rasamsonia emersonii]; axe1 (Q99034) [Trichoderma reesei]
Natural substrates and products: an acetic ester + H2O -> an alcohol + acetate [Aspergillus niger, Acetivibrio thermocellus, Trichoderma reesei, Rasamsonia emersonii, Orpinomyces sp. PC-2]
Substrates and products: 2 AcUXOS-2,3-di-O-acetyl-beta-D-xylopyranose + 2 H2O -> AcUXOS-2-O-acetyl-beta-D-xylopyranose + AcUXOS-3-O-acetyl-beta-D-xylopyranose + 2 acetate (AcUXOS: acetylated 4-O-methyl-glucuronic acid (MeGlcA)-substituted xylo-oligosaccharides; preferred subunit for deacetylation by isoform CE1) [Rasamsonia emersonii]; 2 AcUXOS-2,3-di-O-acetyl-beta-D-xylopyranose + 2 H2O -> AcUXOS-2-O-acetyl-beta-D-xylopyranose + AcUXOS-3-O-acetyl-beta-D-xylopyranose + 2 acetate (AcUXOS: acetylated 4-O-methyl-glucuronic acid (MeGlcA)-substituted xylo-oligosaccharides; preferred subunit for deacetylation by isoform CE5) [Aspergillus niger, Trichoderma reesei]; 2 AcUXOS-2,3-di-O-acetyl-beta-D-xylopyranose + 2 H2O -> AcUXOS-2-O-acetyl-beta-D-xylopyranose + AcUXOS-3-O-acetyl-beta-D-xylopyranose + 2 acetate (AcUXOS: acetylated 4-O-methyl-glucuronic acid (MeGlcA)-substituted xylo-oligosaccharides; preferred subunit for deacetylation by isoform CE6) [Orpinomyces sp. PC-2]; 2 AcUXOS-2,3-di-O-acetyl-beta-D-xylopyranose + 2 H2O -> AcUXOS-2-O-acetyl-beta-D-xylopyranose + AcUXOS-3-O-acetyl-beta-D-xylopyranose + 2 acetate (AcUXOS: acetylated 4-O-methyl-glucuronic acid (MeGlcA)-substituted xylo-oligosaccharides; preferred subunit for deacetylation by isoform CE2 and CE4) [Acetivibrio thermocellus]; 4-nitrophenyl acetate + H2O -> 4-nitrophenol + acetate [Aspergillus niger, Acetivibrio thermocellus, Trichoderma reesei, Rasamsonia emersonii, Orpinomyces sp. PC-2]; AcUXOS-2,3-di-O-acetyl-beta-D-xylopyranose + 2 H2O -> AcUXOS-beta-D-xylopyranose + 2 acetate (AcUXOS: acetylated 4-O-methyl-glucuronic acid (MeGlcA)-substituted xylo-oligosaccharides) [Acetivibrio thermocellus, Orpinomyces sp. PC-2]; AcUXOS-2,3-di-O-acetyl-beta-D-xylopyranose + 2 H2O -> AcUXOS-beta-D-xylopyranose + 2 acetate (AcUXOS: acetylated 4-O-methyl-glucuronic acid (MeGlcA)-substituted xylo-oligosaccharides; 2,3-di-O acetylated Xylp were nearly completely deacetylated by CE5) [Aspergillus niger, Trichoderma reesei]; AcUXOS-2,3-di-O-acetyl-beta-D-xylopyranose + 2 H2O -> AcUXOS-beta-D-xylopyranose + 2 acetate (AcUXOS: acetylated 4-O-methyl-glucuronic acid (MeGlcA)-substituted xylo-oligosaccharides; 2,3-di-O acetylated Xylp were nearly completely deacetylated by CE1) [Rasamsonia emersonii]; AcUXOS-2-O-acetyl-beta-D-xylopyranose + H2O -> AcUXOS-beta-D-xylopyranose + acetate (AcUXOS: acetylated 4-O-methyl-glucuronic acid (MeGlcA)-substituted xylo-oligosaccharides) [Aspergillus niger, Acetivibrio thermocellus, Trichoderma reesei, Rasamsonia emersonii, Orpinomyces sp. PC-2]; AcUXOS-3-O-acetyl-2-O-(4-methyl-alpha-D-glucopyranuronosyl)-beta-D-xylopyranose + H2O -> AcUXOS-2-O-(4-methyl-alpha-D-glucopyranuronosyl)-beta-D-xylopyranose + acetate (AcUXOS: acetylated 4-O-methyl-glucuronic acid (MeGlcA)-substituted xylo-oligosaccharides) [Aspergillus niger, Acetivibrio thermocellus, Trichoderma reesei, Rasamsonia emersonii, Orpinomyces sp. PC-2]; AcUXOS-3-O-acetyl-beta-D-xylopyranose + H2O -> AcUXOS-beta-D-xylopyranose + acetate (AcUXOS: acetylated 4-O-methyl-glucuronic acid (MeGlcA)-substituted xylo-oligosaccharides; preferred subunit for deacetylation by isoform CE3) [Acetivibrio thermocellus]; AcUXOS-3-O-acetyl-beta-D-xylopyranose + H2O -> AcUXOS-beta-D-xylopyranose + acetate (AcUXOS: acetylated 4-O-methyl-glucuronic acid (MeGlcA)-substituted xylo-oligosaccharides; preferred subunit for deacetylation by isoform CE16) [Aspergillus niger]; AcUXOS-3-O-acetyl-beta-D-xylopyranose + H2O -> AcUXOS-beta-D-xylopyranose + acetate (AcUXOS: acetylated 4-O-methyl-glucuronic acid (MeGlcA)-substituted xylo-oligosaccharides) [Trichoderma reesei, Rasamsonia emersonii, Orpinomyces sp. PC-2]; isoform CE4 does not hydrolyze 4-nitrophenyl acetate [Acetivibrio thermocellus]
Subunits: x * 22800, isoform CE3, calculated from amino acid sequence [Acetivibrio thermocellus]; x * 22800, isoform CE4, calculated from amino acid sequence [Acetivibrio thermocellus]; x * 24000, isoform CE3, SDS-PAGE [Acetivibrio thermocellus]; x * 24000, isoform CE4, SDS-PAGE [Acetivibrio thermocellus]; x * 34000, isoform CE6, SDS-PAGE [Aspergillus niger, Orpinomyces sp. PC-2]; x * 34900, isoform CE6, calculated from amino acid sequence [Aspergillus niger, Orpinomyces sp. PC-2]; x * 36400, isoform CE2, calculated from amino acid sequence [Acetivibrio thermocellus]; x * 37000, isoform CE2, SDS-PAGE [Acetivibrio thermocellus]
Names used: Acetyl esterase [Aspergillus niger, Acetivibrio thermocellus, Trichoderma reesei, Rasamsonia emersonii, Orpinomyces sp. PC-2]; acetyl xylan esterase [Aspergillus niger, Acetivibrio thermocellus, Trichoderma reesei, Rasamsonia emersonii, Orpinomyces sp. PC-2]; CE1 [Rasamsonia emersonii]; CE2 [Acetivibrio thermocellus]; CE3 [Acetivibrio thermocellus]; CE4 [Acetivibrio thermocellus]; CE5 [Aspergillus niger, Trichoderma reesei]; CE6 [Aspergillus niger, Orpinomyces sp. PC-2]

Liu, S.; Ding, S. Replacement of carbohydrate binding modules improves acetyl xylan esterase activity and its synergistic hydrolysis of different substrates with xylanase (2016), BMC Biotechnol., 16, 73 .
Organisms: Volvariella volvacea
Protein: Q09IZ4
Substrates and products: 4-methylumbelliferyl acetate + H2O -> 4-methylumbelliferone + acetate; avicel + H2O -> ?
KM: 0.079 mM for 4-methylumbelliferyl acetate (mutant carrying a replacement of CBM1 with CBM6, pH 8.0, 50°C); 0.087 mM for 4-methylumbelliferyl acetate (wild-type lacking CBM1, 50°C, pH 8.0); 0.087 mM for 4-methylumbelliferyl acetate (wild-type, 50°C, pH 8.0); 0.094 mM for 4-methylumbelliferyl acetate (mutant carrying a replacement of CBM1 with CBM22-2, pH 8.0, 50°C); 0.099 mM for 4-methylumbelliferyl acetate (mutant carrying a replacement of CBM1 with CBM4-2, pH 8.0, 50°C)
kcat: 456 s-1 for 4-methylumbelliferyl acetate (wild-type, 50°C, pH 8.0); 485 s-1 for 4-methylumbelliferyl acetate (mutant carrying a replacement of CBM1 with CBM6, pH 8.0, 50°C); 485 s-1 for 4-methylumbelliferyl acetate (wild-type lacking CBM1, 50°C, pH 8.0); 562 s-1 for 4-methylumbelliferyl acetate (mutant carrying a replacement of CBM1 with CBM22-2, pH 8.0, 50°C); 897 s-1 for 4-methylumbelliferyl acetate (mutant carrying a replacement of CBM1 with CBM4-2, pH 8.0, 50°C)
kcat/KM: 5250 mM-1 s-1 for 4-methylumbelliferyl acetate (wild-type, 50°C, pH 8.0); 5590 mM-1 s-1 for 4-methylumbelliferyl acetate (wild-type lacking CBM1, 50°C, pH 8.0); 5970 mM-1 s-1 for 4-methylumbelliferyl acetate (mutant carrying a replacement of CBM1 with CBM22-2, pH 8.0, 50°C); 6170 mM-1 s-1 for 4-methylumbelliferyl acetate (mutant carrying a replacement of CBM1 with CBM6, pH 8.0, 50°C); 9090 mM-1 s-1 for 4-methylumbelliferyl acetate (mutant carrying a replacement of CBM1 with CBM4-2, pH 8.0, 50°C)
Variants: construction of fusion proteins with xylan-specific CBM4-2, CBM6, and CBM22-2 modules from Rhodothermus marinus Xyn10A, Clostridium thermocellum Xyn11A, and Clostridium thermocellum Xyn10B, respectively. Replacement of CBM1 with xylan-specific CBM4-2 significantly enhances AXE1 thermostability and catalytic activity against substrate 4-methylumbelliferyl acetate. Replacements with CBM6 and CBM22-2 are more effective in enzymatic release of acetic acid from destarched wheat bran, NaClO2-treated wheat straw, and water-insoluble wheat arabinoxylan compared to AXE1. Replacement with CBM6 and CBM22-2 also results in higher degree releases of reducing sugar and acetic acid from different substrates
pH optimum: 8; 8.5 (recombinant protein, replacement of CBM1 with CBM6)
Temperature optimum: 50 °C
Thermal stability: 55 °C (90 min, 3% residual activity for wild-type, 40% residual activity for mutant carrying a replacement of CBM1 with CBM4-2)
Names used: Axe1

Wang, Y.; Sakka, M.; Yagi, H.; Kaneko, S.; Katsuzaki, H.; Kunitake, E.; Kimura, T.; Sakka, K. Ruminiclostridium josui Abf62A-Axe6A A tri-functional xylanolytic enzyme exhibiting alpha-l-arabinofuranosidase, endoxylanase, and acetylxylan esterase activities (2018), Enzyme Microb. Technol., 117, 1-8 .
Organisms: Ruminiclostridium josui, Ruminiclostridium josui JCM 1788
Function: physiological function (wild-type is a trifunctional xylanolytic enzyme exhibiting alpha-L-arabinofuranosidase, endoxylanase, and acetylxylan esterase activities) [Ruminiclostridium josui]
Variants: construction of derivatives Abf62A-Axe6A, containing all four modules but lacking the signal peptide, Abf62A-CBM6, containing the GH62 and CBM6 modules and Axe6A, containing only family 6 catalytic module CE6. Both Abf62A-Axe6A and RjAxe6A show acetylxylan esterase activities, Abf62A-Axe6 exhibits a higher activity toward insoluble wheat arabinoxylan compared with Axe6 [Ruminiclostridium josui]
Cloning: expression in Escherichia coli [Ruminiclostridium josui]
Names used: Abf62A-Axe6A [Ruminiclostridium josui]